MNXR204045: reaction in the MetaNetX namespace

Reaction: (3R,5S)-fluvastatin + O2 + NADPH = 5-hydroxy-fluvastatin + NADP(+) + H2O
Not balanced or not checked.

The same reaction in each source database:
- VMH 5OHFVShc: O2 + h + Nicotinamide adenine dinucleotide phosphate - reduced + fluvastatin => Water + Nicotinamide adenine dinucleotide phosphate + 5-hydroxy-fluvastatin
